A mathematical model (Homo sapiens)

Compartments: compartment (size 1)

Species
- IRS: initial 100; UniProt P35568 IRS1
- aIRS: initial 0; UniProt P35568 IRS1
- iIRS: initial 0
- PI3K: initial 100; UniProt C17270
- aPI3K: initial 0; NCIT:C17270
- Akt: initial 100; UniProt P31749 AKT1
- aAkt: initial 0; UniProt P31749 AKT1
- mTORC1: initial 300; UniProt P42345 MTOR
- amTORC1: initial 0; UniProt P42345 MTOR
- S6K: initial 300; UniProt P23443 RPS6KB1
- aS6K: initial 0; UniProt P23443 RPS6KB1
- FOXO: initial 200; UniProt Q12778 FOXO1
- iFOXO: initial 0; UniProt Q12778 FOXO1
- RTK: initial 200; UniProt Q08345 DDR1
- aRTK: initial 0; UniProt Q08345 DDR1
- iRTK: initial 0; UniProt Q08345 DDR1
- RasGDP: initial 100; UniProt P01112 HRAS
- RasGTP: initial 0; UniProt P01112 HRAS
- Raf: initial 100; UniProt P04049 RAF1
- aRaf: initial 0; UniProt P04049 RAF1
- iRaf: initial 0; UniProt P04049 RAF1
- MEK: initial 300; UniProt Q02750 MAP2K1
- aMEK: initial 0; UniProt Q02750 MAP2K1
- ERK: initial 900; UniProt P27361 MAPK3
- aERK: initial 0; UniProt P27361 MAPK3
- AktI: initial 0; CHEBI:35222
- iAkt: initial 0; UniProt P31749 AKT1
- MEKI: initial 0; CHEBI:35222
- iMEK: initial 0; UniProt Q02750 MAP2K1

Reactions
1. IRS  activation/deactivation: IRS <=> aIRS
   rate = compartment * (k1f * IRS - k1r * aIRS)
2. PI3K activation/deactivation: PI3K <=> aPI3K
   modifiers: aIRS (raises the rate), aRTK (raises the rate)
   rate = compartment * Function_for_PI3K_activation_deactivation_1(PI3K, aIRS, aPI3K, aRTK, k2f, k2fa, k2r)
3. Akt activation/deactivation: Akt <=> aAkt
   modifier: aPI3K (raises the rate)
   rate = compartment * Function_for_mass_action_with_modifier_1(Akt, aAkt, aPI3K, k3f, k3r)
4. mTOC1 acivation/deactivation: mTORC1 <=> amTORC1
   modifier: aAkt (raises the rate)
   rate = compartment * Function_for_mTOC1_acivation_deactivation_1(aAkt, amTORC1, k4f, k4r, mTORC1)
5. S6K activation/deactivation: S6K <=> aS6K
   modifier: amTORC1 (raises the rate)
   rate = compartment * Function_for_S6K_activation_deactivation_1(S6K, aS6K, amTORC1, k5f, k5r)
6. IRS inhibition: IRS => iIRS
   modifier: aS6K (raises the rate)
   rate = compartment * Function_for_mass_action_with_modifier_2(IRS, aS6K, iIRS, k6f, k6r)
7. RTK activation/deactivation: RTK <=> aRTK
   modifier: FOXO (raises the rate)
   rate = compartment * Function_for_RTK_activation_deactivation_1(FOXO, RTK, aRTK, k7f, k7fa, k7r)
8. RasGDP  activation/deactivation: RasGDP <=> RasGTP
   modifier: aRTK (raises the rate)
   rate = compartment * Function_for_mass_action_with_modifier_3(RasGDP, RasGTP, aRTK, k8f, k8r)
9. Raf activation/deactivation: Raf <=> aRaf
   modifier: RasGTP (raises the rate)
   rate = compartment * Function_for_mass_action_with_modifier_4(Raf, RasGTP, aRaf, k9f, k9r)
10. MEK activation/deactivation: MEK <=> aMEK
   modifier: aRaf (raises the rate)
   rate = compartment * Function_for_mass_action_with_modifier_5(MEK, aMEK, aRaf, k10f, k10r)
11. ERK activation/deactivation: ERK <=> aERK
   modifier: aMEK (raises the rate)
   rate = compartment * Function_for_mass_action_with_modifier_6(ERK, aERK, aMEK, k11f, k11r)
12. Raf inhibition: Raf <=> iRaf
   modifier: aERK (raises the rate)
   rate = compartment * Function_for_mass_action_with_modifier_7(Raf, aERK, iRaf, k12f, k12r)
13. RTK inhibition: RTK <=> iRTK
   modifier: aERK (raises the rate)
   rate = compartment * Function_for_mass_action_with_modifier_8(RTK, aERK, iRTK, k13f, k13r)
14. FOXO inhibition: FOXO <=> iFOXO
   modifier: aAkt (raises the rate)
   rate = compartment * Function_for_mass_action_with_modifier_9(FOXO, aAkt, iFOXO, k14f, k14r)
15. Akt inhibition: Akt + AktI <=> iAkt
   rate = compartment * (k15f * Akt * AktI - k15r * iAkt)
16. MEK inhibition: MEK + MEKI <=> iMEK
   rate = compartment * (k16f * MEK * MEKI - k16r * iMEK)

Functions
- Function_for_PI3K_activation_deactivation_1(PI3K, aIRS, aPI3K, aRTK, k2f, k2fa, k2r) = (k2f * aIRS + k2fa * aRTK) * PI3K - k2r * aPI3K
- Function_for_mass_action_with_modifier_1(Akt, aAkt, aPI3K, k3f, k3r) = k3f * Akt * aPI3K - k3r * aAkt
- Function_for_mTOC1_acivation_deactivation_1(aAkt, amTORC1, k4f, k4r, mTORC1) = k4f * mTORC1 * aAkt - k4r * amTORC1
- Function_for_S6K_activation_deactivation_1(S6K, aS6K, amTORC1, k5f, k5r) = k5f * S6K * amTORC1 - k5r * aS6K
- Function_for_mass_action_with_modifier_2(IRS, aS6K, iIRS, k6f, k6r) = k6f * IRS * aS6K - k6r * iIRS
- Function_for_RTK_activation_deactivation_1(FOXO, RTK, aRTK, k7f, k7fa, k7r) = (k7f + k7fa * FOXO) * RTK - k7r * aRTK
- Function_for_mass_action_with_modifier_3(RasGDP, RasGTP, aRTK, k8f, k8r) = k8f * RasGDP * aRTK - k8r * RasGTP
- Function_for_mass_action_with_modifier_4(Raf, RasGTP, aRaf, k9f, k9r) = k9f * Raf * RasGTP - k9r * aRaf
- Function_for_mass_action_with_modifier_5(MEK, aMEK, aRaf, k10f, k10r) = k10f * MEK * aRaf - k10r * aMEK
- Function_for_mass_action_with_modifier_6(ERK, aERK, aMEK, k11f, k11r) = k11f * ERK * aMEK - k11r * aERK
- Function_for_mass_action_with_modifier_7(Raf, aERK, iRaf, k12f, k12r) = k12f * Raf * aERK - k12r * iRaf
- Function_for_mass_action_with_modifier_8(RTK, aERK, iRTK, k13f, k13r) = k13f * RTK * aERK - k13r * iRTK
- Function_for_mass_action_with_modifier_9(FOXO, aAkt, iFOXO, k14f, k14r) = k14f * FOXO * aAkt - k14r * iFOXO

Parameters
k1f = 0.01; k1r = 0.01; k2f = 0.001; k2fa = 0.001; k2r = 0.01; k3f = 0.001; k3r = 0.01; k4f = 0.001; k4r = 0.01; k5f = 0.001; k5r = 0.01; k6f = 0.1
k6r = 0.001; k7f = 0.01; k7fa = 0.01; k7r = 0.01; k8f = 0.001; k8r = 0.01; k9f = 0.001; k9r = 0.01; k10f = 0.001; k10r = 0.01; k11f = 0.001; k11r = 0.01
k12f = 0.01; k12r = 0.001; k13f = 0.1; k13r = 0.001; k14f = 0.1; k14r = 0.001; k15f = 0.01; k15r = 0.001; k16f = 0.01; k16r = 0.001

This is Nguyen2016 - Feedback regulation in cell signalling: Lessons for cancer therapeutics (BioModels BIOMD0000000651).

Organism: Homo sapiens
Publication: PMID 26481970
Annotated as: NCIT:C16212, PW:0000102, PW:0000180

Feedback regulation in cell signalling: Lessons for cancer therapeutics
This model is described in the article:
Feedback regulation in cell signalling: Lessons for cancer therapeutics.
Nguyen LK, Kholodenko BN.
Semin. Cell Dev. Biol. 2016 Feb; 50: 85-94
Abstract:
The notion of feedback is fundamental for understanding signal transduction networks. Feedback loops attenuate or amplify signals, change the network dynamics and modify the input-output relationships between the signal and the target. Negative feedback provides robustness to noise and adaptation to perturbations, but as a double-edged sword can prevent effective pathway inhibition by a drug. Positive feedback brings about switch-like network responses and can convert analog input signals into digital outputs, triggering cell fate decisions and phenotypic changes. We show how a multitude of protein-protein interactions creates hidden feedback loops in signal transduction cascades. Drug treatments that interfere with feedback regulation can cause unexpected adverse effects. Combinatorial molecular interactions generated by pathway crosstalk and feedback loops often bypass the block caused by targeted therapies against oncogenic mutated kinases. We discuss mechanisms of drug resistance caused by network adaptations and suggest that development of effective drug combinations requires understanding of how feedback loops modulate drug responses.